YDR261C-D (SGD:S000007395)
Organism: Saccharomyces cerevisiae S288C
Type: Gene Ontology causal activity model

Annotated activities:
- YDR261C-D has DNA-directed DNA polymerase activity [PMID 9582191]
- YDR261C-D has RNA binding [PMID 9582191]
- YDR261C-D has RNA nuclease activity [PMID 9582191]
- YDR261C-D has RNA-directed DNA polymerase activity [PMID 9582191]
- YDR261C-D acts in retrotransposition [PMID 9582191]
- YDR261C-D has peptidase activity [PMID 9582191]
- YDR261C-D has zinc ion binding [PMID 30358795]
Other statements:
- YDR261C-D (located in nucleus) [PMID 9448009]
- YDR261C-D (located in retrotransposon nucleocapsid) [PMID 9582191]